Reaction: cis-1,2-Dihydroxy-1,2-dihydro-7-methylnaphthalene <-> 4-Methylsalicylate (SABIO-RK)
Pathways: Microbial metabolism in diverse environments; Naphthalene degradation
KEGG Reaction: R06938